Pathway figure: Host pre‐attachment resistance to parasitic plants
Paper: Parasitic Plant–Host Interactions: Molecular Mechanisms and Agricultural Resistance Strategies. Jiayang Shi, et al. Adv Sci (Weinh). 2026 Mar;13(16). PMC13042660, F3

Caption: Host pre‐attachment resistance to parasitic plants. (a)‐(c) Pre‐attachment resistance mechanisms targeting the strigolactone (SL) pathway involve disrupting SL biosynthesis and transport. SL synthesis suppression through knockout of CCD7, CCD8, and MAX1 (a), SL export blockade by disrupting SL transporters (SLT1/SLT2 in sorghum; ABCG45 in tomato) (b), and SL profile modification in root exudates via LGS1 mutations in sorghum, CYP706C37/MAX1B/CLAMT1 mutations in maize, and CLAMT1B knockout in millet (c), These genetic interventions collectively inhibit parasitic seed germination by altering SL‐mediated chemical communication. (d) Sunflower (Helianthus annuus) cultivars with resistance to Orobanche cernua synthesize and accumulate phytotoxic phenolics—notably 7‐hydroxylated coumarins such as scopoletin and ayapin (purple highlight)—during parasitic infection. These specialized metabolites act as germination inhibitors and seedling growth suppressants, disrupting O. cernua establishment. (e) Haustorial development disrupted by reactive oxygen species (ROS) production, ethylene signaling, and calcium signaling
